MNXR178963: TRANS-RXNAVI-26732.ce.brachyexp.APIOSE_APIOSE

Reaction: H(+) [side 1] + ADP [side 1] + aldehydo-D-apiose [side 1] + phosphate [side 1] = ATP [side 1] + aldehydo-D-apiose [side 2] + H2O [side 1]
Mass and charge balanced. Transport between compartments.

The same reaction in each source database:
- ModelSEED rxn29743 (TRANS-RXNAVI-26732.ce.brachyexp.APIOSE_APIOSE): H2O [inside] + ATP [inside] + D-Apiose [outside] = ADP [inside] + Phosphate [inside] + H+ [inside] + D-Apiose [inside]
